Holo-ACP-Synthases (cpd27255) in ModelSEED biochemistry

Synonyms: a holo-[acyl-carrier-protein] synthase

MetaCyc Holo-ACP-Synthases

Formed in:
- Malonyl-acyl-carrierprotein- + a cis-delta17-C36:1-[acp] <=> CO2 + Holo-ACP-Synthases + a cis-delta19-3-oxo-C38:1-[acp] (rxn26532, EC 2.3.1.41)
- Malonyl-acyl-carrierprotein- + a cis,cis-delta11,29-C48:2-[acp] <=> CO2 + Holo-ACP-Synthases + a cis,cis-delta13,31-3-oxo-C50:2-[acp] (rxn26534, EC 2.3.1.179)
- Malonyl-acyl-carrierprotein- + a cis,cis-delta13,31-C50:2-[acp] <=> CO2 + Holo-ACP-Synthases + a cis,cis-delta15,33-3-oxo-C52:2-[acp] (rxn26551, EC 2.3.1.179)
- Malonyl-acyl-carrierprotein- + a cis-delta19-C38:1-[acp] <=> CO2 + Holo-ACP-Synthases + a cis-delta21-3-oxo-C40:1-[acp] (rxn26556, EC 2.3.1.41)
- Malonyl-acyl-carrierprotein- + a cis-delta9-C28:1-[acp] <=> CO2 + Holo-ACP-Synthases + a cis-delta11-3-oxo-C30:1-[acp] (rxn26559, EC 2.3.1.41)
- Malonyl-acyl-carrierprotein- + a cis,cis-delta7,19-C38:2-[acp] <=> CO2 + Holo-ACP-Synthases + a cis,cis-delta9,21-3-oxo-C40:2-[acp] (rxn26578, EC 2.3.1.179)
- Malonyl-acyl-carrierprotein- + a cis,cis-delta3,15-C34:2-[acp] <=> CO2 + Holo-ACP-Synthases + a cis,cis-delta5,17-3-oxo-C36:2-[acp] (rxn26587, EC 2.3.1.179)
- Malonyl-acyl-carrierprotein- + a cis-delta7-C26:1-[acp] <=> CO2 + Holo-ACP-Synthases + a cis-delta9-3-oxo-C28:1-[acp] (rxn26591, EC 2.3.1.41)
- Malonyl-acyl-carrierprotein- + a cis-delta11-C30:1-[acp] <=> CO2 + Holo-ACP-Synthases + a cis-delta13-3-oxo-C32:1-[acp] (rxn26593, EC 2.3.1.41)
- Malonyl-acyl-carrierprotein- + a cis-docos-3-enoyl-[acp] <=> CO2 + Holo-ACP-Synthases + a cis-delta5-3-oxo-C24:1-[acp] (rxn26599, EC 2.3.1.41)
- Malonyl-acyl-carrierprotein- + a cis-delta5-C24:1-[acp] <=> CO2 + Holo-ACP-Synthases + a cis-delta7-3-oxo-C26:1-[acp] (rxn26619, EC 2.3.1.41)
- Malonyl-acyl-carrierprotein- + a cis,cis-delta11,23-C42:2-[acp] <=> CO2 + Holo-ACP-Synthases + a cis,cis-delta13,25-3-oxo-C44:2-[acp] (rxn26622, EC 2.3.1.179)
- Malonyl-acyl-carrierprotein- + a cis-delta13-C32:1-[acp] <=> CO2 + Holo-ACP-Synthases + a cis-delta15-3-oxo-C34:1-[acp] (rxn26625, EC 2.3.1.41)
- Malonyl-acyl-carrierprotein- + a cis,cis-delta5,23-C42:2-[acp] <=> CO2 + Holo-ACP-Synthases + a cis,cis-delta7,25-3-oxo-C44:2-[acp] (rxn26627, EC 2.3.1.179)
- Malonyl-acyl-carrierprotein- + a cis,cis-delta17,35-C54:2-[acp] <=> CO2 + Holo-ACP-Synthases + a cis,cis-delta19,37-3-oxo-C56:2-[acp] (rxn26641, EC 2.3.1.179)
- Malonyl-acyl-carrierprotein- + a cis,cis-delta13,25-C44:2-[acp] <=> CO2 + Holo-ACP-Synthases + a cis,cis-delta15,27-3-oxo-C46:2-[acp] (rxn26654, EC 2.3.1.179)
- Malonyl-acyl-carrierprotein- + a cis,cis-delta7,25-C44:2-[acp] <=> CO2 + Holo-ACP-Synthases + a cis,cis-delta9,27-3-oxo-C46:2-[acp] (rxn26678, EC 2.3.1.179)
- Malonyl-acyl-carrierprotein- + a cis,cis-delta9,21-C40:2-[acp] <=> CO2 + Holo-ACP-Synthases + a cis,cis-delta11,23-3-oxo-C42:2-[acp] (rxn26681, EC 2.3.1.179)
- Malonyl-acyl-carrierprotein- + a cis,cis-delta19-37-C56:2-[acp] <=> CO2 + Holo-ACP-Synthases + a cis,cis-delta21,39-3-oxo-C58:2-[acp] (rxn26682, EC 2.3.1.179)
- Malonyl-acyl-carrierprotein- + a cis,cis-delta15,27-C46:2-[acp] <=> CO2 + Holo-ACP-Synthases + a cis,cis-delta17,29-3-oxo-C48:2-[acp] (rxn26690, EC 2.3.1.179)
- Malonyl-acyl-carrierprotein- + a cis,cis-delta3,21-C40:2-[acp] <=> CO2 + Holo-ACP-Synthases + a cis,cis-delta5,23-3-oxo-C42:2-[acp] (rxn26698, EC 2.3.1.179)
- Malonyl-acyl-carrierprotein- + a cis,cis-delta9,27-C46:2-[acp] <=> CO2 + Holo-ACP-Synthases + a cis,cis-delta11,29-3-oxo-C48:2-[acp] (rxn26704, EC 2.3.1.179)
- Malonyl-acyl-carrierprotein- + a cis-delta15-C34:1-[acp] <=> CO2 + Holo-ACP-Synthases + a cis-delta17-3-oxo-C36:1-[acp] (rxn26706, EC 2.3.1.41)
- Malonyl-acyl-carrierprotein- + a cis,cis-delta17,29-C48:2-[acp] <=> CO2 + Holo-ACP-Synthases + a cis,cis-delta19,31-3-oxo-C50:2-[acp] (rxn26712, EC 2.3.1.179)
- Malonyl-acyl-carrierprotein- + a cis,cis-delta5,17-C36:2-[acp] <=> CO2 + Holo-ACP-Synthases + a cis,cis-delta7,19-3-oxo-C38:2-[acp] (rxn26717, EC 2.3.1.179)
- Malonyl-acyl-carrierprotein- + a cis,cis-delta15,33-C52:2-[acp] <=> CO2 + Holo-ACP-Synthases + a cis,cis-delta17,35-3-oxo-C54:2-[acp] (rxn26722, EC 2.3.1.179)